Pathway figure: ECS-mediated pronociceptive modulation in the spinal DH
Paper: Dual Role of the Spinal Endocannabinoid System in Response to Noxious Stimuli: Antinociceptive Pathways and Neuropathic Pain Mechanisms. Raquel Saldaña, et al. Int J Mol Sci. 2025 Nov;26(21). PMC12608865, F7
Automatic matches of the figure's words to Homo sapiens gene names (unchecked): TRPV1, MECP2, DAGLA, FAAH

Caption: ECS-mediated pronociceptive modulation in the spinal DH. (A) Nociceptive projection neurons: CB1R activation facilitates substance P release from primary afferents, evidenced by NK1 receptor internalization. Prolonged CB1R stimulation induces receptor desensitization and downregulation, diminishing antinociceptive capacity. TRPV1 activation in nociceptive neurons triggers Ca2-dependent signaling pathways (CaMKII, PKC, MAPK/ERK), enhancing channel phosphorylation and promoting NF-κB-dependent production of pro-inflammatory mediators. (B) Interneurons: Activation of CB1R on inhibitory interneurons reduces GABA/glycine release, thereby inducing synaptic disinhibition. TRPV1 activation on GABAergic interneurons triggers Ca2-dependent LTD of excitatory inputs, reducing inhibitory tone onto STT projection neurons and facilitating nociceptive transmission. (C) Microglia: M1 phenotype release pronociceptive mediators (TNF-α, IL-1β, IL-6, BDNF, CCL2, CXCL1) that enhance dorsal horn neuron excitability. P2X4/P2X7 and TLR4 overexpression, along with intracellular cascades (p38 MAPK, ERK1/2, JNK, NLRP3), consolidate the M1 phenotype. Pathological CB2R activation induces desensitization and impaired phagocytosis via ERK/AKT-Nurr1. Microglial TRPV1 activation promotes ROS production and upregulation of IL-1β and TNF-α. (D) Astrocytes: A1 phenotype upregulate inflammatory mediator receptors, enhance connexin-43 gap junctions, downregulate GLT-1, causing glutamate accumulation, and release pronociceptive mediators. Astrocytic CB1R and TRPV1 activation elevate intracellular Ca2+, triggering the release of gliotransmitters and pro-inflammatory mediators
